Regulon: ArgR regulon
Organism: Bifidobacterium animalis subsp. lactis AD011
Source: RegPrecise 3
Regulator type: Transcription factor
Regulation mode: repressor (activator)
Size: 11 genes in 3 operons
Method: comparative genomics reconstruction; positions are relative to the first gene's start codon
Biological process: Arginine biosynthesis
Effector: Arginine
Regulator family: ArgR
Regulator locus tag: BLA_1250
Regulog: ArgR - Bifidobacteriaceae

Regulated operons:
Operon argG-argH
  Site: ATGAATAAATATACAG at -64 (score 5.2)
  argG (BLA_1251): Argininosuccinate synthase (EC 6.3.4.5)
  argH (BLA_1252): Argininosuccinate lyase (EC 4.3.2.1)
Operon argC-argJ-argB-argD-argF-argR
  Site: ATGCATGTTTATGCAA at -79 (score 5.4)
  argC (BLA_1245): N-acetyl-gamma-glutamyl-phosphate reductase (EC 1.2.1.38)
  argJ (BLA_1246): Glutamate N-acetyltransferase (EC 2.3.1.35) / N-acetylglutamate synthase (EC 2.3.1.1)
  argB (BLA_1247): Acetylglutamate kinase (EC 2.7.2.8)
  argD (BLA_1248): Acetylornithine aminotransferase (EC 2.6.1.11) / N-succinyl-L,L-diaminopimelate aminotransferase (EC 2.6.1.17)
  argF (BLA_1249): Ornithine carbamoyltransferase (EC 2.1.3.3)
  argR (BLA_1250): Arginine metabolism transcriptional regulator ArgR, ArgR family
Operon artX-artY-artZ
  Sites: ATGCATATCTAGGCAT at -144 (score 4.8); AGGCATATGTATACAG at -134 (score 4.7)
  artX (BLA_1081): Predicted arginine ABC transporter, substrate-binding protein
  artY (BLA_1082): Predicted arginine ABC transporter, permease protein
  artZ (BLA_1083): Predicted arginine ABC transporter, ATP-binding protein
